Pathway: L-leucine biosynthesis
Organism: Xylella fastidiosa (strain 9a5c)

Class: Amino-acid biosynthesis

Sub-pathway: L-leucine from 3-methyl-2-oxobutanoate
Step 1 of 4: 2-isopropylmalate synthase, gene leuA (XF_1818), UniProt Q9PCG3, EC 2.3.3.13
  3-methyl-2-oxobutanoate + acetyl-CoA + H2O = (2S)-2-isopropylmalate + CoA + H(+) [RHEA:21524]
  Cofactors: Mn(2+)
  Location: Cytoplasm
  Function: Catalyzes the condensation of the acetyl group of acetyl-CoA with 3-methyl-2-oxobutanoate (2-ketoisovalerate) to form 3-carboxy-3-hydroxy-4-methylpentanoate (2-isopropylmalate).
  Evidence for the pathway: by sequence model
Step 2 of 4: 3-isopropylmalate dehydratase large subunit, gene leuC (XF_2375), UniProt Q9PAX0, EC 4.2.1.33
  (2R,3S)-3-isopropylmalate = (2S)-2-isopropylmalate [RHEA:32287]
  Cofactors: [4Fe-4S] cluster
  Function: Catalyzes the isomerization between 2-isopropylmalate and 3-isopropylmalate, via the formation of 2-isopropylmaleate.
  Evidence for the pathway: by sequence model
Step 2 of 4: 3-isopropylmalate dehydratase small subunit, gene leuD (XF_2374), UniProt Q9PAX1, EC 4.2.1.33
  (2R,3S)-3-isopropylmalate = (2S)-2-isopropylmalate [RHEA:32287]
  Function: Catalyzes the isomerization between 2-isopropylmalate and 3-isopropylmalate, via the formation of 2-isopropylmaleate.
  Evidence for the pathway: by sequence model
Step 3 of 4: 3-isopropylmalate dehydrogenase, gene leuB (XF_2372), UniProt Q9PAX3, EC 1.1.1.85
  (2R,3S)-3-isopropylmalate + NAD(+) = 4-methyl-2-oxopentanoate + CO2 + NADH [RHEA:32271]
  Cofactors: Mg(2+), Mn(2+)
  Location: Cytoplasm
  Evidence for the pathway: by sequence model
